MNXR182128: RXN-10693.c.metaexp.CPD-591_CPD-7630

Reaction: (-)-epicatechin = IdB 1027
Not balanced or not checked.
Compounds:
- (-)-epicatechin (MNXM1371117; chebi:90), C15H14O6, charge 0, SMILES OC1=CC2=C(C[C@@H](O)[C@@H](C3=CC(O)=C(O)C=C3)O2)C(O)=C1
- IdB 1027 (MNXM1372543; seedM:cpd03502), C15H9O6, charge -1, SMILES O=C1C=C([O-])C2=CC(=O)C(C3=CC=C(O)C(O)=C3)OC2=C1

The same reaction in each source database:
- ModelSEED rxn37029 (RXN-10693.c.metaexp.CPD-591_CPD-7630): 4 H+ + IdB 1027 = (-)-Epicatechin
